Organism: Homo sapiens
Source: UniProt family, family

Members (53):
MTCH1, MTCH2, SLC25A1, SLC25A10, SLC25A11, SLC25A12, SLC25A13, SLC25A14, SLC25A15, SLC25A16, SLC25A17, SLC25A18, SLC25A19, SLC25A2, SLC25A20, SLC25A21, SLC25A22, SLC25A23, SLC25A24, SLC25A25, SLC25A26, SLC25A27, SLC25A28, SLC25A29, SLC25A3, SLC25A30, SLC25A31, SLC25A32, SLC25A33, SLC25A34, SLC25A35, SLC25A36, SLC25A37, SLC25A38, SLC25A39, SLC25A4, SLC25A40, SLC25A41, SLC25A42, SLC25A43, SLC25A44, SLC25A45, SLC25A46, SLC25A47, SLC25A48, SLC25A5, SLC25A51, SLC25A52, SLC25A53, SLC25A6
UCP1, UCP2, UCP3

Category: Mitochondrial carrier (TC 2.A.29)